Pathway figure: Role of ALK5 and non-canonical androgen signaling in ADPKD
Paper: A high throughput zebrafish chemical screen reveals ALK5 and non-canonical androgen signalling as modulators of the pkd2−/− phenotype. A. Metzner, et al. Sci Rep. 2020;10:72. PMC6952374, F7
Possible Homo sapiens genes, matched automatically to the figure's text: OXER1, GPRC6A, SMAD2, SMAD3
Possible Mus musculus genes, matched automatically to the figure's text: Gprc6a, Smad2, Smad3

Caption: Model for role of ALK5 and non-canonical androgen signaling in ADPKD. (a) TGFβ binds to ALK5 (TGFβ-receptor 1) or ALK4 (not shown) at the plasma membrane to activate the transcription factors SMAD2/3. SMAD2/3 in turn activate other TGFβ regulated genes to promote cyst expansion and disease progression by effects on inflammation, extracellular matrix accumulation, proliferation and apoptosis. (b) Androgens bind to androgen receptors (AR) in the cytoplasm resulting in translocation of the complex to the nucleus. The AR-androgen complex modulates gene transcription of androgen related genes in the canonical signaling pathway. Androgens can also bind to and inhibit non-genomic receptors such as L-type calcium channels, ZIP9, GPRC6A or OXER1 in a non-canonical, AR-independent pathway. Androgen activation of this non-canonical pathway promotes cyst expansion and upward tail curvature. Figure created with BioRender.com.
